MNXR167870: reaction in the MetaNetX namespace

Reaction: D-alpha-phenylglycine + NH4(+) = 2-amino-2-phenylacetonitrile + H(+) + 2 H2O
Mass and charge balanced.
Compounds:
- D-alpha-phenylglycine (MNXM1371218; chebi:77399), C8H9NO2, charge 0, SMILES [NH3+][C@@H](C(=O)[O-])C1=CC=CC=C1
- NH4(+) (MNXM729302; chebi:28938), H4N, charge 1, SMILES [H][N+]([H])([H])[H]
- 2-amino-2-phenylacetonitrile (MNXM146887; chebi:77398), C8H8N2, charge 0, SMILES N#CC(N)C1=CC=CC=C1
- H(+) (MNXM1; mnx:PROTON), H, charge 1, SMILES [H+]
- H2O (WATER; mnx:WATER), H2O, charge 0, SMILES [H]O[H]

The same reaction in each source database:
- Rhea 40775: 2-amino-2-phenylacetonitrile + 2 H2O + H(+) = D-alpha-phenylglycine + NH4(+)
